# IL2+IL2RA+IL2RB+IL2RG
Organism: Homo sapiens
Identifier: complex of P01589_P14784_P31785_P60568

Regulation collected from pathway and interaction resources:
Signalling regulators without a cited paper, each acts on IL2+IL2RA+IL2RB+IL2RG: IL2 [CellPhoneDB]

Intercellular roles and location: receptor, transmembrane